Relations of Homo sapiens COL6A4P2 in Comparative Toxicogenomics Database, through Pathway Commons

COL6A4P2 is affected by Arsenic [PMID 25304211]; permethrin [PMID 37047231]; triclosan [PMID 30510588]; valproic acid [PMID 29154799].